shikimate dehydrogenase 2 (Shikimate dehydrogenase (NADP(+)), aroE, UniProt A6UX87)

Organism: Pseudomonas paraeruginosa PA7
EC: 1.1.1.25

Reactions catalysed
3-dehydroshikimate + NADPH + Hydrogen Ion => NADP + Shikimic acid

Function
Involved in the biosynthesis of the chorismate, which leads to the biosynthesis of aromatic amino acids. Catalyzes the reversible NADPH linked reduction of 3-dehydroshikimate (DHSA) to yield shikimate (SA).